# phosphate:Na+ symporter
KEGG ortholog K03324
Symbol: yjbB

Functional classification:
* KEGG Orthology (KO) > Brite Hierarchies > Protein families: signaling and cellular processes > Transporters
* Transporters > Other transporters > Electrochemical potential-driven transporters

Genes in model organisms:
* Escherichia coli K-12 MG1655: yjbB
* Bacillus subtilis subsp. subtilis 168: yqeW
* Pseudomonas aeruginosa PAO1: PA4822, PA5473

Cross-references:
* COG: COG1283
* GO: 0015321
* TC: 2.A.58.2
